HCG9 (Homo sapiens): relations recorded in Comparative Toxicogenomics Database

HCG9 is affected by benzo[a]pyrene [PMID 27901495]; paracetamol [PMID 26690555, 29067470].